UPF0098 protein YbhB (ybhB, b0773, UniProt P12994)

Organism: Escherichia coli K-12 MG1655
General function: cytoplasm

Gene Ontology:
Function: cytoplasm